Ccl5 (MGI:MGI:98262)
Organism: Mus musculus
Type: Gene Ontology causal activity model

Annotated activities:
- Ccl5 acts causally upstream of or within inflammatory response [PMID 23696660]
- Ccl5 acts causally upstream of or within response to cytokine [PMID 1375672]
- Ccl5 acts causally upstream of or within response to tumor necrosis factor [PMID 1375672]
- Ccl5 acts causally upstream of or within positive regulation of epithelial cell proliferation (occurs in colon) [PMID 23696660]
- Ccl5 acts causally upstream of or within positive regulation of T cell migration [PMID 23620790]
Other statements:
- Ccl5 (located in cytoplasm (part of epithelial cell; part of renal tubule)) [PMID 1375672]
- Ccl5 (located in extracellular region (part of keratinocyte)) [PMID 21148126]
- Ccl5 (located in extracellular region) [PMID 23460747]